Organism: Pyrobaculum aerophilum (strain ATCC 51768 / DSM 7523 / JCM 9630 / CIP 104966 / NBRC 100827 / IM2)

Sub-pathway: 5-phospho-alpha-D-ribose 1-diphosphate from D-ribose 5-phosphate (route I)
Step 1 of 1: Ribose-phosphate pyrophosphokinase, gene prs (PAE2980), UniProt Q8ZU24, EC 2.7.6.1
  D-ribose 5-phosphate + ATP = 5-phospho-alpha-D-ribose 1-diphosphate + AMP + H(+) [RHEA:15609]
  Cofactors: Mg(2+)
  Location: Cytoplasm
  Evidence for the pathway: by sequence model

Pathway: 5-phospho-alpha-D-ribose 1-diphosphate biosynthesis (metabolic intermediate biosynthesis) in Pyrobaculum aerophilum (strain ATCC 51768 / DSM 7523 / JCM 9630 / CIP 104966 / NBRC 100827 / IM2).
